Signaling and crosstalk associated with relaxin activation of its receptor RXFP1
Novel Anti-fibrotic Therapies. Benita L. McVicker, et al. Front Pharmacol. 2017;8:318. PMC5449464, F4

Signaling and crosstalk associated with relaxin activation of its receptor RXFP1. The relaxin receptor RXFP1 can form heterodimers with the angiotensin II type 2 (AT2R), contribute to tissue-protective effects of relaxin. Relaxin antagonizes TGFβ signaling through activation of the protein kinase ERK1, with downstream activation of endothelial nitric oxide synthase (NOS1) resulting in increased nitric oxide (NO) production. This in turn activates soluble guanylyl cyclase (GC) and cGMP production. This pathway inhibits phosphorylation of Smad2/3, resulting in decreased TGFβ signaling. The RXFP1 signaling pathway also involves coupling to Gαs to promote activation of adenylyl cyclase (AC), cAMP production and activation of protein kinase A (PKA). Activated PKA phosphorylates and activates the transcription factor cAMP response element binding protein (CREB) to induce expression of the coactivator protein PPARγ coactivator 1α (PGC1α), which serves to increase PPARγ activity.

Automatic matches of the figure's words to Homo sapiens gene names (unchecked): RXFP1, NOS1, GC
